HPR: pathway-derived functional interactions
Reactome functional interaction network. Organism: Homo sapiens.

- HPR is functionally linked, without direction, to [same complex, shared input] HBA1, HBB.
- HPR is functionally linked, without direction, to [same complex] APOA1, APOL1.